A biochemical reaction

Equation:
Pyruvate + CoA + Oxidized flavodoxin <=> Acetyl-CoA + CO2 + Reduced flavodoxin

Compounds:
CoA (C00010, C21H36N7O16P3S)
CO2 (C00011, CO2)
Pyruvate (C00022, C3H4O3)
Acetyl-CoA (C00024, C23H38N7O17P3S)
Reduced flavodoxin (C02745)
Oxidized flavodoxin (C02869)

Substrate-product pairs:
CoA / Acetyl-CoA (RC00004)
Pyruvate / Acetyl-CoA (RC02742)

Pathways:
Pyruvate metabolism (map00620)
Other carbon fixation pathways (map00720)
Metabolic pathways (map01100)
Microbial metabolism in diverse environments (map01120)
Carbon metabolism (map01200)
2-Oxocarboxylic acid metabolism (map01210)

Modules:
Reductive citrate cycle (Arnon-Buchanan cycle) (M00173)
Pyruvate oxidation, pyruvate => acetyl-CoA (M00307)

Name of this reaction: pyruvate:flavodoxin 2-oxidoreductase (CoA-acetylating)
KEGG reaction R10866

Enzymes:
pyruvate synthase (flavodoxin) (EC 1.2.8.1)
(EC 1.2.7.-)

Orthologs:
pyruvate-ferredoxin/flavodoxin oxidoreductase (por, nifJ, K03737): E. coli ydbK
pyruvate synthase (flavodoxin) subunit A (porA, K28726)
pyruvate synthase (flavodoxin) subunit B (porB, K28727)
pyruvate synthase (flavodoxin) subunit C (porC, K28728)
pyruvate synthase (flavodoxin) subunit D (porD, K28729)

Comment:
nifJ
